Inositol phosphate metabolism - Homo sapiens (human)
KEGG pathway hsa00562
Organism: Homo sapiens (human) (Eukaryotes > Animals > Mammals > Primates)
Class: Metabolism > Carbohydrate metabolism

## Inositol phosphate metabolism, PI=> PIP2 => Ins(1,4,5)P3 => Ins(1,3,4,5)P4 (module M00130, complete in this genome)
(1) 1-Phosphatidyl-D-myo-inositol => 1-Phosphatidyl-1D-myo-inositol 4-phosphate. ATP + 1-Phosphatidyl-D-myo-inositol <=> ADP + 1-Phosphatidyl-1D-myo-inositol 4-phosphate (R03361, EC 2.7.1.67). Catalysed by phosphatidylinositol 4-kinase A: PI4KA (5297), PI4KB (5298); phosphatidylinositol 4-kinase type 2: PI4K2B (55300), PI4K2A (55361).
(2) 1-Phosphatidyl-1D-myo-inositol 4-phosphate => 1-Phosphatidyl-D-myo-inositol 4,5-bisphosphate. ATP + 1-Phosphatidyl-1D-myo-inositol 4-phosphate <=> ADP + 1-Phosphatidyl-D-myo-inositol 4,5-bisphosphate (R03469, EC 2.7.1.68). Catalysed by 1-phosphatidylinositol-4-phosphate 5-kinase: PIP5K1C (23396), PIP5K1A (8394), PIP5K1B (8395); phosphatidylinositol-4-phosphate 5-kinase-like protein 1: PIP5KL1 (138429).
(3) 1-Phosphatidyl-D-myo-inositol 4,5-bisphosphate => D-myo-Inositol 1,4,5-trisphosphate. 1-Phosphatidyl-D-myo-inositol 4,5-bisphosphate + H2O <=> D-myo-Inositol 1,4,5-trisphosphate + 1,2-Diacyl-sn-glycerol (R03435, EC 3.1.4.11). Catalysed by phosphatidylinositol phospholipase C, gamma-1: PLCG1 (5335); phosphatidylinositol phospholipase C, delta: PLCD3 (113026), PLCD1 (5333), PLCD4 (84812); phosphatidylinositol phospholipase C, beta: PLCB1 (23236), PLCB2 (5330), PLCB3 (5331), PLCB4 (5332); phosphatidylinositol phospholipase C, gamma-2: PLCG2 (5336); phosphatidylinositol phospholipase C, epsilon: PLCE1 (51196); phosphatidylinositol phospholipase C, zeta: PLCZ1 (89869); phosphatidylinositol phospholipase C, eta: PLCH1 (23007), PLCH2 (9651).
(4) D-myo-Inositol 1,4,5-trisphosphate => 1D-myo-Inositol 1,3,4,5-tetrakisphosphate. ATP + D-myo-Inositol 1,4,5-trisphosphate <=> ADP + 1D-myo-Inositol 1,3,4,5-tetrakisphosphate (R03433, EC 2.7.1.127). Catalysed by 1D-myo-inositol-triphosphate 3-kinase: ITPKA (3706), ITPKB (3707), ITPKC (80271).

## Inositol phosphate metabolism, Ins(1,3,4,5)P4 => Ins(1,3,4)P3 => myo-inositol (module M00131, complete in this genome)
(1) 1D-myo-Inositol 1,3,4,5-tetrakisphosphate => 1D-myo-Inositol 1,3,4-trisphosphate. 1D-myo-Inositol 1,3,4,5-tetrakisphosphate + H2O <=> 1D-myo-Inositol 1,3,4-trisphosphate + Orthophosphate (R03430, EC 3.1.3.56). Catalysed by inositol polyphosphate 5-phosphatase INPP5A: INPP5J (27124), INPP5A (3632), INPP5K (51763).
(2) 1D-myo-Inositol 1,3,4-trisphosphate => D-myo-Inositol 3,4-bisphosphate. 1D-myo-Inositol 1,3,4-trisphosphate + H2O <=> D-myo-Inositol 3,4-bisphosphate + Orthophosphate (R03427, EC 3.1.3.57). Catalysed by inositol polyphosphate 1-phosphatase: INPP1 (3628).
(3) D-myo-Inositol 3,4-bisphosphate => 1D-myo-Inositol 3-phosphate. D-myo-Inositol 3,4-bisphosphate + H2O <=> 1D-myo-Inositol 3-phosphate + Orthophosphate (R04372, EC 3.1.3.66). Catalysed by inositol polyphosphate-4-phosphatase: INPP4A (3631), INPP4B (8821).
(4) 1D-myo-Inositol 3-phosphate => myo-Inositol. 1D-myo-Inositol 3-phosphate + H2O <=> myo-Inositol + Orthophosphate (R01187, EC 3.1.3.25). Catalysed by myo-inositol-1(or 4)-monophosphatase: IMPA1 (3612), IMPA2 (3613).

## Inositol phosphate metabolism, Ins(1,3,4)P3 => phytate (module M00132, complete in this genome)
(1) 1D-myo-Inositol 1,3,4-trisphosphate => 1D-myo-Inositol 1,3,4,6-tetrakisphosphate. ATP + 1D-myo-Inositol 1,3,4-trisphosphate <=> ADP + 1D-myo-Inositol 1,3,4,6-tetrakisphosphate (R03429, EC 2.7.1.159). Catalysed by inositol-1,3,4-trisphosphate 5/6-kinase / inositol-tetrakisphosphate 1-kinase: ITPK1 (3705).
(2) 1D-myo-Inositol 1,3,4,6-tetrakisphosphate => 1D-myo-Inositol 1,3,4,5,6-pentakisphosphate. ATP + 1D-myo-Inositol 1,3,4,6-tetrakisphosphate <=> ADP + 1D-myo-Inositol 1,3,4,5,6-pentakisphosphate (R03478, EC 2.7.1.140). Catalysed by inositol-polyphosphate multikinase: IPMK (253430).
(3) 1D-myo-Inositol 1,3,4,5,6-pentakisphosphate => Phytic acid. Phytic acid + ADP <=> 1D-myo-Inositol 1,3,4,5,6-pentakisphosphate + ATP (R05202, EC 2.7.1.158). Catalysed by inositol-pentakisphosphate 2-kinase: IPPK (64768).

## Further reactions
  1-Phosphatidyl-D-myo-inositol => Inositol 1-phosphate. 1-Phosphatidyl-D-myo-inositol + H2O <=> Inositol 1-phosphate + 1,2-Diacyl-sn-glycerol (R03332, EC 3.1.4.11). Catalysed by phosphatidylinositol phospholipase C, gamma-1: PLCG1; phosphatidylinositol phospholipase C, delta: PLCD3, PLCD1, PLCD4; phosphatidylinositol phospholipase C, beta: PLCB1, PLCB2, PLCB3, PLCB4; phosphatidylinositol phospholipase C, gamma-2: PLCG2; phosphatidylinositol phospholipase C, epsilon: PLCE1; phosphatidylinositol phospholipase C, zeta: PLCZ1; phosphatidylinositol phospholipase C, eta: PLCH1, PLCH2.
  Inositol 1-phosphate => myo-Inositol. Inositol 1-phosphate + H2O <=> myo-Inositol + Orthophosphate (R01185, EC 3.1.3.25). Catalysed by myo-inositol-1(or 4)-monophosphatase: IMPA1, IMPA2.
  3-Oxopropanoate => Acetyl-CoA. 3-Oxopropanoate + CoA + NAD+ <=> Acetyl-CoA + CO2 + NADH + H+ (R00705, EC 1.2.1.18, 1.2.1.27). Catalysed by malonate-semialdehyde dehydrogenase (acetylating) / methylmalonate-semialdehyde dehydrogenase: ALDH6A1 (4329).
  3-Oxopropanoate => Acetyl-CoA. 3-Oxopropanoate + CoA + NADP+ <=> Acetyl-CoA + CO2 + NADPH + H+ (R00706, EC 1.2.1.18). Catalysed by malonate-semialdehyde dehydrogenase (acetylating) / methylmalonate-semialdehyde dehydrogenase: ALDH6A1.
  Glycerone phosphate => D-Glyceraldehyde 3-phosphate. D-Glyceraldehyde 3-phosphate <=> Glycerone phosphate (R01015, EC 5.3.1.1). Catalysed by triosephosphate isomerase (TIM): TPI1 (7167).
  myo-Inositol => D-Glucuronate. myo-Inositol + Oxygen <=> D-Glucuronate + H2O (R01184, EC 1.13.99.1). Catalysed by inositol oxygenase: MIOX (55586).
  myo-Inositol => 1-Phosphatidyl-D-myo-inositol. CDP-diacylglycerol + myo-Inositol <=> CMP + 1-Phosphatidyl-D-myo-inositol (R01802, EC 2.7.8.11). Catalysed by CDP-diacylglycerol--inositol 3-phosphatidyltransferase: CDIPT (10423).
  1-Phosphatidyl-D-myo-inositol => 1-Phosphatidyl-1D-myo-inositol 3-phosphate. ATP + 1-Phosphatidyl-D-myo-inositol <=> ADP + 1-Phosphatidyl-1D-myo-inositol 3-phosphate (R03362, EC 2.7.1.137, 2.7.1.154). Catalysed by phosphatidylinositol 3-kinase: PIK3C3 (5289); phosphatidylinositol-4-phosphate 3-kinase: PIK3C2A (5286), PIK3C2B (5287), PIK3C2G (5288).
  1-Phosphatidyl-1D-myo-inositol 3-phosphate => 1-Phosphatidyl-D-myo-inositol. 1-Phosphatidyl-1D-myo-inositol 3-phosphate + H2O <=> 1-Phosphatidyl-D-myo-inositol + Orthophosphate (R03363, EC 3.1.3.64, 3.1.3.67). Catalysed by myotubularin: MTM1 (4534); phosphatidylinositol-3,4,5-trisphosphate 3-phosphatase and dual-specificity protein phosphatase PTEN: PTEN (5728).
  Phosphatidylinositol-3,4,5-trisphosphate => 1-Phosphatidyl-D-myo-inositol 4,5-bisphosphate. Phosphatidylinositol-3,4,5-trisphosphate + H2O <=> 1-Phosphatidyl-D-myo-inositol 4,5-bisphosphate + Orthophosphate (R04513, EC 3.1.3.67). Catalysed by phosphatidylinositol-3,4,5-trisphosphate 3-phosphatase and dual-specificity protein phosphatase PTEN: PTEN.
  1-Phosphatidyl-D-myo-inositol 4,5-bisphosphate => 1-Phosphatidyl-1D-myo-inositol 4-phosphate. 1-Phosphatidyl-D-myo-inositol 4,5-bisphosphate + H2O <=> 1-Phosphatidyl-1D-myo-inositol 4-phosphate + Orthophosphate (R04404, EC 3.1.3.36). Catalysed by inositol polyphosphate 5-phosphatase INPP5B/F: INPP5B (3633), OCRL (4952), INPP5E (56623), SYNJ1 (8867), SYNJ2 (8871).
  1-Phosphatidyl-1D-myo-inositol 4-phosphate => 1-Phosphatidyl-1D-myo-inositol 3,4-bisphosphate. ATP + 1-Phosphatidyl-1D-myo-inositol 4-phosphate <=> ADP + 1-Phosphatidyl-1D-myo-inositol 3,4-bisphosphate (R05795, EC 2.7.1.154). Catalysed by phosphatidylinositol-4-phosphate 3-kinase: PIK3C2A, PIK3C2B, PIK3C2G.
  1-Phosphatidyl-1D-myo-inositol 3,4-bisphosphate => 1-Phosphatidyl-1D-myo-inositol 3-phosphate. 1-Phosphatidyl-1D-myo-inositol 3,4-bisphosphate + H2O <=> 1-Phosphatidyl-1D-myo-inositol 3-phosphate + Orthophosphate (R07299, EC 3.1.3.66). Catalysed by inositol polyphosphate-4-phosphatase: INPP4A, INPP4B.
  1-Phosphatidyl-1D-myo-inositol 3-phosphate => 1-Phosphatidyl-1D-myo-inositol 3,5-bisphosphate. ATP + 1-Phosphatidyl-1D-myo-inositol 3-phosphate <=> ADP + 1-Phosphatidyl-1D-myo-inositol 3,5-bisphosphate (R05802, EC 2.7.1.150). Catalysed by 1-phosphatidylinositol-3-phosphate 5-kinase: PIKFYVE (200576).
  1-Phosphatidyl-1D-myo-inositol 3,5-bisphosphate => 1-Phosphatidyl-1D-myo-inositol 5-phosphate. 1-Phosphatidyl-1D-myo-inositol 3,5-bisphosphate + H2O <=> 1-Phosphatidyl-1D-myo-inositol 5-phosphate + Orthophosphate (R10928, EC 3.1.3.95). Catalysed by myotubularin: MTM1; myotubularin-related protein 1/2: MTMR1 (8776), MTMR2 (8898); myotubularin-related protein 3/4: MTMR3 (8897), MTMR4 (9110); myotubularin-related protein 6/7/8: MTMR8 (55613), MTMR6 (9107), MTMR7 (9108); myotubularin-related protein 14: MTMR14 (64419).
  1-Phosphatidyl-1D-myo-inositol 5-phosphate => 1-Phosphatidyl-D-myo-inositol 4,5-bisphosphate. ATP + 1-Phosphatidyl-1D-myo-inositol 5-phosphate <=> ADP + 1-Phosphatidyl-D-myo-inositol 4,5-bisphosphate (R05803, EC 2.7.1.149). Catalysed by 1-phosphatidylinositol-5-phosphate 4-kinase: PIP4K2A (5305), PIP4K2C (79837), PIP4K2B (8396).
  1-Phosphatidyl-D-myo-inositol 4,5-bisphosphate => Phosphatidylinositol-3,4,5-trisphosphate. ATP + 1-Phosphatidyl-D-myo-inositol 4,5-bisphosphate <=> ADP + Phosphatidylinositol-3,4,5-trisphosphate (R04545, EC 2.7.1.153). Catalysed by phosphatidylinositol-4,5-bisphosphate 3-kinase catalytic subunit alpha/beta/delta: PIK3CA (5290), PIK3CB (5291), PIK3CD (5293), PIK3CG (5294).
  Phosphatidylinositol-3,4,5-trisphosphate => 1-Phosphatidyl-1D-myo-inositol 3,4-bisphosphate. Phosphatidylinositol-3,4,5-trisphosphate + H2O <=> 1-Phosphatidyl-1D-myo-inositol 3,4-bisphosphate + Orthophosphate (R09827, EC 3.1.3.36, 3.1.3.86). Catalysed by inositol polyphosphate 5-phosphatase INPP5B/F: INPP5B, OCRL, INPP5E, SYNJ1, SYNJ2; phosphatidylinositol-3,4,5-trisphosphate 5-phosphatase 1: INPP5D (3635); phosphatidylinositol-3,4,5-trisphosphate 5-phosphatase 2: INPPL1 (3636).
  1-Phosphatidyl-1D-myo-inositol 3,5-bisphosphate => 1-Phosphatidyl-1D-myo-inositol 3-phosphate. 1-Phosphatidyl-1D-myo-inositol 3,5-bisphosphate + H2O <=> 1-Phosphatidyl-1D-myo-inositol 3-phosphate + Orthophosphate (R12124, EC 3.1.3.-). Catalysed by phosphatidylinositol 3,5-bisphosphate 5-phosphatase: FIG4 (9896).
  1-Phosphatidyl-1D-myo-inositol 4-phosphate => 1-Phosphatidyl-D-myo-inositol. 1-Phosphatidyl-1D-myo-inositol 4-phosphate + H2O <=> 1-Phosphatidyl-D-myo-inositol + Orthophosphate (R11680, EC 3.1.3.-). Catalysed by phosphatidylinositol 4-phosphatase: SACM1L (22908); phosphatidylinositol 4-phosphatase: INPP5F (22876).
  D-myo-Inositol 1,4,5-trisphosphate => 1D-myo-Inositol 1,4-bisphosphate. D-myo-Inositol 1,4,5-trisphosphate + H2O <=> 1D-myo-Inositol 1,4-bisphosphate + Orthophosphate (R03394, EC 3.1.3.56). Catalysed by inositol polyphosphate 5-phosphatase INPP5A: INPP5J, INPP5A, INPP5K.
  1D-myo-Inositol 1,4-bisphosphate => myo-Inositol 4-phosphate. 1D-myo-Inositol 1,4-bisphosphate + H2O <=> myo-Inositol 4-phosphate + Orthophosphate (R03393, EC 3.1.3.57). Catalysed by inositol polyphosphate 1-phosphatase: INPP1.
  myo-Inositol 4-phosphate => myo-Inositol. myo-Inositol 4-phosphate + H2O <=> myo-Inositol + Orthophosphate (R01186, EC 3.1.3.25). Catalysed by myo-inositol-1(or 4)-monophosphatase: IMPA1, IMPA2.
  D-myo-Inositol 1,4,5-trisphosphate => 1D-myo-Inositol 1,4,5,6-tetrakisphosphate. ATP + D-myo-Inositol 1,4,5-trisphosphate <=> ADP + 1D-myo-Inositol 1,4,5,6-tetrakisphosphate (R05800, EC 2.7.1.151). Catalysed by inositol-polyphosphate multikinase: IPMK.
  1D-myo-Inositol 1,4,5,6-tetrakisphosphate => 1D-myo-Inositol 1,3,4,5,6-pentakisphosphate. ATP + 1D-myo-Inositol 1,4,5,6-tetrakisphosphate <=> ADP + 1D-myo-Inositol 1,3,4,5,6-pentakisphosphate (R05801, EC 2.7.1.151). Catalysed by inositol-polyphosphate multikinase: IPMK.
  1D-myo-Inositol 1,3,4,5-tetrakisphosphate => D-myo-Inositol 1,4,5-trisphosphate. 1D-myo-Inositol 1,3,4,5-tetrakisphosphate + H2O <=> D-myo-Inositol 1,4,5-trisphosphate + Orthophosphate (R03434, EC 3.1.3.62). Catalysed by multiple inositol-polyphosphate phosphatase / 2,3-bisphosphoglycerate 3-phosphatase: MINPP1 (9562).
  1D-myo-Inositol 1,3,4-trisphosphate => 1D-myo-Inositol 1,3,4,5-tetrakisphosphate. ATP + 1D-myo-Inositol 1,3,4-trisphosphate <=> ADP + 1D-myo-Inositol 1,3,4,5-tetrakisphosphate (R03428, EC 2.7.1.159). Catalysed by inositol-1,3,4-trisphosphate 5/6-kinase / inositol-tetrakisphosphate 1-kinase: ITPK1.
  Phytic acid => 1-Diphosinositol pentakisphosphate. ATP + Phytic acid <=> ADP + 1-Diphosinositol pentakisphosphate (R05799, EC 2.7.4.24). Catalysed by inositol-hexakisphosphate/diphosphoinositol-pentakisphosphate 1-kinase: PPIP5K2 (23262), PPIP5K1 (9677).
  1-Diphosinositol pentakisphosphate => 1D-myo-Inositol 1,5-bis(diphosphate) 2,3,4,6-tetrakisphosphate. ATP + 1-Diphosinositol pentakisphosphate <=> ADP + 1D-myo-Inositol 1,5-bis(diphosphate) 2,3,4,6-tetrakisphosphate (R10548, EC 2.7.4.21). Catalysed by inositol-hexakisphosphate 5-kinase: IP6K3 (117283), IP6K2 (51447), IP6K1 (9807).
  Phytic acid => 5-PP-InsP5. ATP + Phytic acid <=> ADP + 5-PP-InsP5 (R09087, EC 2.7.4.21). Catalysed by inositol-hexakisphosphate 5-kinase: IP6K3, IP6K2, IP6K1.
  5-PP-InsP5 => 1D-myo-Inositol 1,5-bis(diphosphate) 2,3,4,6-tetrakisphosphate. ATP + 5-PP-InsP5 <=> ADP + 1D-myo-Inositol 1,5-bis(diphosphate) 2,3,4,6-tetrakisphosphate (R08964, EC 2.7.4.24). Catalysed by inositol-hexakisphosphate/diphosphoinositol-pentakisphosphate 1-kinase: PPIP5K2, PPIP5K1.
  D-myo-Inositol 1,3-bisphosphate => Inositol 1-phosphate. D-myo-Inositol 1,3-bisphosphate + H2O <=> Inositol 1-phosphate + Orthophosphate (R03330, EC 3.1.3.64). Catalysed by myotubularin: MTM1.
  1D-myo-Inositol 3,4,5,6-tetrakisphosphate <=> 1D-myo-Inositol 1,3,4,5,6-pentakisphosphate. ATP + 1D-myo-Inositol 3,4,5,6-tetrakisphosphate <=> ADP + 1D-myo-Inositol 1,3,4,5,6-pentakisphosphate (R03479, EC 2.7.1.134). Catalysed by inositol-1,3,4-trisphosphate 5/6-kinase / inositol-tetrakisphosphate 1-kinase: ITPK1.
  D-Glucose 6-phosphate <=> 1D-myo-Inositol 3-phosphate (R07324, EC 5.5.1.4). Catalysed by myo-inositol-1-phosphate synthase: ISYNA1 (51477).

## Compounds on the reference map, across all species
Acetyl-CoA; D-Glucose 6-phosphate; Glycerone phosphate; D-Glyceraldehyde 3-phosphate; myo-Inositol; D-Glucuronate; 3-Oxopropanoate; D-Tagaturonate; 1,2-Diacyl-sn-glycerol; 2,4,6/3,5-Pentahydroxycyclohexanone; Inositol 1-phosphate; 1-Phosphatidyl-D-myo-inositol; Phytic acid; 1D-myo-Inositol 1,4-bisphosphate; 1D-myo-Inositol 1,3,4-trisphosphate; D-myo-Inositol 1,4,5-trisphosphate; 1D-myo-Inositol 1,3,4,5-tetrakisphosphate; 1-Phosphatidyl-1D-myo-inositol 4-phosphate; 1D-myo-Inositol 1,3,4,5,6-pentakisphosphate; myo-Inositol 4-phosphate; D-Bornesitol; L-Bornesitol; 1D-myo-Inositol 3-phosphate; D-myo-Inositol 1,3-bisphosphate; D-myo-Inositol 3,4-bisphosphate; 3D-3,5/4-Trihydroxycyclohexane-1,2-dione; 1D-myo-Inositol 1,3,4,6-tetrakisphosphate; 1D-myo-Inositol 3,4,5,6-tetrakisphosphate; 1-Phosphatidyl-1D-myo-inositol 3-phosphate; D-myo-Inositol 1,2,4,5,6-pentakisphosphate; Inositol 1,2,3,5,6-pentakisphosphate; 1-Phosphatidyl-D-myo-inositol 4,5-bisphosphate; Phosphatidylinositol-3,4,5-trisphosphate; scyllo-Inositol; 2-Deoxy-5-keto-D-gluconic acid; 2-Deoxy-5-keto-D-gluconic acid 6-phosphate; 1-Diphosinositol pentakisphosphate; 5-PP-InsP5; 1-Phosphatidyl-1D-myo-inositol 3,4-bisphosphate; 1D-myo-Inositol 1,4,5,6-tetrakisphosphate; 1-Phosphatidyl-1D-myo-inositol 3,5-bisphosphate; 1-Phosphatidyl-1D-myo-inositol 5-phosphate; 5-Deoxy-D-glucuronate; CDP-1L-myo-inositol; Bis(1L-myo-inositol)-3,1'-phosphate 1-phosphate; 1D-chiro-Inositol; 1-Keto-D-chiro-inositol; 1D-myo-Inositol 1,5-bis(diphosphate) 2,3,4,6-tetrakisphosphate; 3-Dehydro-scyllo-inosose; 5-Dehydro-L-gluconate

## Modules complete in this genome
  Inositol phosphate metabolism, PI=> PIP2 => Ins(1,4,5)P3 => Ins(1,3,4,5)P4 (M00130)
  Inositol phosphate metabolism, Ins(1,3,4,5)P4 => Ins(1,3,4)P3 => myo-inositol (M00131)
  Inositol phosphate metabolism, Ins(1,3,4)P3 => phytate (M00132)

## Drugs
  Leniolisib (USAN/INN); Leniolisib phosphate (JAN/USAN); Fimepinostat (USAN/INN); Umbralisib (USAN/INN); Umbralisib tosylate (USAN)

## Related pathways
  Glycolysis / Gluconeogenesis; Citrate cycle (TCA cycle); Pentose and glucuronate interconversions; Glycerophospholipid metabolism

## References
  Yoshida K et al. The fifth gene of the iol operon of Bacillus subtilis, iolE, encodes 2-keto-myo-inositol dehydratase. Microbiology 150:571-80 (2004) doi:10.1099/mic.0.26768-0
  Yoshida K et al. myo-Inositol catabolism in Bacillus subtilis. J Biol Chem 283:10415-24 (2008) doi:10.1074/jbc.M708043200
